Organism: Homo sapiens

Regulation collected from pathway and interaction resources:
FOXP3 (Forkhead box protein P3) regulates transcription of [this gene product] [HTRIdb; PMID 20554955]

Intercellular roles and location: intracellular

Target: SAMD14
Identifier: Q8IZD0
Protein name: Sterile alpha motif domain-containing protein 14